Iodoxamic acid
KEGG drug group DG01180

Members:
* D01312  Iodoxamic acid (JAN/USAN/INN)
* D04573  Iodoxamate meglumine (USAN)

Comment:
* ATC code: V08AC01
